CEBPG
Organism: Homo sapiens

Complexes listed under this subunit:
- bZIP transcription factor complex, CEBPG-CEBPG: CEBPG x2 [ComplexPortal; PMID 14755292, 23661758, 28186491]
- bZIP transcription factor complex, ATF5-CEBPG: CEBPG, ATF5 [ComplexPortal; PMID 14755292, 23661758, 28186491]
- bZIP transcription factor complex, BATF2-CEBPG: CEBPG, BATF2 [ComplexPortal; PMID 14755292, 23661758, 28186491]